PSY3 (SGD:S000004368)
GO-CAM causal activity model. Organism: Saccharomyces cerevisiae S288C.

Annotated activities:
- PSY3 acts in error-free translesion synthesis [genetic interaction: PMID 19496932]
- PSY3 acts in DNA recombinase assembly [mutant phenotype: PMID 23575680]
- PSY3 acts in recombinational repair [genetic interaction: PMID 15654096]
Other statements:
- PSY3 (located in cytoplasm) [high throughput direct assay: PMID 14562095]
- PSY3 (located in cytosol) [high throughput direct assay: PMID 26928762]
- PSY3 (located in nucleus) [high throughput direct assay: PMID 14562095]
- PSY3 (located in site of double-strand break) [mutant phenotype: PMID 23575680]
- PSY3 (part of Shu complex) [direct assay: PMID 23575680]